Possible Homo sapiens genes, matched automatically to the figure's text: TLR4, GPR35, GAST, GALNS, PAGR1, ADCY1, ADCY2, ADCY3, ADCY4, ADCY5, ADCY6, ADCY7, ADCY8, ADCY9, ADCY10, AKT1, AKT2, AKT3, MAPK1, MAPK3, MAPK11, MAPK12, MAPK13, MAPK14, MAPK8, MAPK9, MAPK10, NFKB1, ATP8A2, PRKAR1A, PRKAR1B, PRKAR2A, PRKAR2B, PRKACA, PRKACB, PRKACG, TNF, CCL2

Caption: Working models of GPR35-mediated protection in APAP-induced liver injury. GPR35 prevents drug-induced liver injury by blocking macrophage-mediated inflammation via the Gαs-cyclic AMP-protein kinase A pathway
Paper: GPR35 prevents drug-induced liver injury via the Gαs-cAMP-PKA axis in macrophages. Xueqin Zhao, et al. Cell Mol Life Sci. 2025 Dec;82(1). PMC12119454, F9
Pathway figure: Working models of GPR35-mediated protection in APAP-induced liver injury
